Tetrahydrofolate interconversion in Mycoplasma capricolum subsp. capricolum (strain California kid / ATCC 27343 / NCTC 10154)

Class: One-carbon metabolism

Member: Bifunctional protein FolD, gene folD (MCAP_0706), UniProt Q2SRE7, EC 1.5.1.5, 3.5.4.9
  (6R)-5,10-methylene-5,6,7,8-tetrahydrofolate + NADP(+) = (6R)-5,10-methenyltetrahydrofolate + NADPH [RHEA:22812]
  (6R)-5,10-methenyltetrahydrofolate + H2O = (6R)-10-formyltetrahydrofolate + H(+) [RHEA:23700]
  Evidence for the pathway: by sequence model
Member: Serine hydroxymethyltransferase, gene glyA (MCAP_0075), UniProt Q2ST43, EC 2.1.2.1
  (6R)-5,10-methylene-5,6,7,8-tetrahydrofolate + glycine + H2O = (6S)-5,6,7,8-tetrahydrofolate + L-serine [RHEA:15481]
  Cofactors: pyridoxal 5'-phosphate
  Location: Cytoplasm
  Function: Catalyzes the reversible interconversion of serine and glycine with tetrahydrofolate (THF) serving as the one-carbon carrier. This reaction serves as the major source of one-carbon groups required for the biosynthesis of purines, thymidylate, methionine, and other important biomolecules. Also exhibits THF-independent aldolase activity toward beta-hydroxyamino acids, producing glycine and aldehydes, via a retro-aldol mechanism.
  Evidence for the pathway: by sequence model
